MNXR119099: ipsdienol synthase

Reaction: beta-myrcene (MNXM2022) + a reduced flavin (MNXM728238) + O2 (MNXM735438) = (4R)-ipsdienol (MNXM30116) + an oxidized flavin (MNXM729100) + H2O (WATER)
Not balanced or not checked.
Compounds:
- beta-myrcene (MNXM2022; chebi:17221), C10H16, charge 0, SMILES C=CC(=C)CCC=C(C)C
- a reduced flavin (MNXM728238; chebi:62787), C12H11N4O2*, charge 0, SMILES [*]N1C2=CC(C)=C(C)C=C2NC2=C1NC(=O)NC2=O
- O2 (MNXM735438; chebi:15379), O2, charge 0, SMILES O=O
- (4R)-ipsdienol (MNXM30116; chebi:84970), C10H16O, charge 0, SMILES C=CC(=C)C[C@@H](O)C=C(C)C
- an oxidized flavin (MNXM729100; chebi:60531), C12H8N4O2*, charge -1, SMILES [*]N1C2=CC(C)=C(C)C=C2N=C2C(=O)[N-]C(=O)N=C21
- H2O (WATER; mnx:WATER), H2O, charge 0, SMILES [H]O[H]
EC numbers: 1.14.14.31 (ipsdienol synthase)

The same reaction in each source database:
- MetaCyc RXN-15040: beta-myrcene + a reduced [NADPH-hemoprotein reductase] + dioxygen => (4R)-(-)-ipsdienol + an oxidized [NADPH-hemoprotein reductase] + H2O
